serine/threonine-protein phosphatase 6 regulatory ankyrin repeat subunit C
KEGG ortholog K15504
Symbol: ANKRD52

Functional classification:
- KEGG Orthology (KO) > Brite Hierarchies > Protein families: metabolism > Protein phosphatases and associated proteins
- KEGG Orthology (KO) > Brite Hierarchies > Protein families: genetic information processing > DNA repair and recombination proteins
- Protein phosphatases and associated proteins > Protein serine/threonine phosphatases > Phosphoprotein phosphatases (PPPs) > Protein phosphatase-6 > Regulatory subunits
- DNA repair and recombination proteins > Eukaryotic type > DSBR (double strand breaks repair) > Other DSBR factors > Protein phosphatase 6

Genes in model organisms:
- Homo sapiens (human): ANKRD52
- Mus musculus (house mouse): Ankrd52
- Rattus norvegicus (rat): Ankrd52
- Danio rerio (zebrafish): ankrd52a, ankrd52b

References:
- Stefansson B et al. Protein phosphatase 6 regulatory subunits composed of ankyrin repeat domains. Biochemistry 47:1442-51 (2008) PMID:18186651
